Monogalactosyldiacylglycerol (1-(9Z)-octadecenoyl,2-(7Z,10Z,13Z)-hexadecatrienoyl, 18:1(9Z)/16:3(7Z,10Z,13Z)) (cpd30374) in ModelSEED biochemistry

Formed in:
- H2O + Digalactosyldiacylglycerol (1-(9Z)-octadecenoyl,2-(7Z,10Z,13Z)-hexadecatrienoyl, 18:1(9Z)/16:3(7Z,10Z,13Z)) <=> Galactose + Monogalactosyldiacylglycerol (1-(9Z)-octadecenoyl,2-(7Z,10Z,13Z)-hexadecatrienoyl, 18:1(9Z)/16:3(7Z,10Z,13Z)) (rxn34902)
- 4 NADPH + O2 + Oxidizedferredoxin + Monogalactosyldiacylglycerol (1-(9Z)-octadecenoyl,2-(7Z,10Z)-hexadecadienoyl, 18:1(9Z)/16:2(7Z,10Z)) <=> 2 H2O + 4 NADP + Reducedferredoxin + Monogalactosyldiacylglycerol (1-(9Z)-octadecenoyl,2-(7Z,10Z,13Z)-hexadecatrienoyl, 18:1(9Z)/16:3(7Z,10Z,13Z)) (rxn34977)
Consumed in:
- 4 NADPH + O2 + Oxidizedferredoxin + Monogalactosyldiacylglycerol (1-(9Z)-octadecenoyl,2-(7Z,10Z,13Z)-hexadecatrienoyl, 18:1(9Z)/16:3(7Z,10Z,13Z)) <=> 2 H2O + 4 NADP + Reducedferredoxin + Monogalactosyldiacylglycerol (1-(9Z)-octadecenoyl,2-(4Z,7Z,10Z,13Z)-hexadecatetraenoyl, 18:1(9Z)/16:4(4Z,7Z,10Z,13Z)) (rxn34968)
- 4 NADPH + O2 + Oxidizedferredoxin + Monogalactosyldiacylglycerol (1-(9Z)-octadecenoyl,2-(7Z,10Z,13Z)-hexadecatrienoyl, 18:1(9Z)/16:3(7Z,10Z,13Z)) <=> 2 H2O + 4 NADP + Reducedferredoxin + Monogalactosyldiacylglycerol (1-(9Z,12Z)-octadecadienoyl,2-(7Z,10Z,13Z)-hexadecatrienoyl, 18:2(9Z,12Z)/16:3(7Z,10Z,13Z)) (rxn34993)